WIN 51708
Rattus norvegicus, Comparative Toxicogenomics Database, MeSH C086111

WIN 51708 binds to protein:
- Chrm3 (PMID 12435818)

Interactions in context:
- WIN 51708 binds to and results in decreased activity of TACR1 protein (PMID 12435818)
